Reaction: L-leucine + ATP + jasmonate = diphosphate + (-)-jasmonoyl-L-leucine + H(+) + AMP
Mass and charge balanced.
Compounds:
- L-leucine (MNXM1106761; chebi:57427), C6H13NO2, charge 0, SMILES CC(C)C[C@H]([NH3+])C(=O)[O-]
- ATP (MNXM3; chebi:30616), C10H12N5O13P3, charge -4, SMILES NC1=NC=NC2=C1N=CN2[C@@H]1O[C@H](COP(=O)([O-])OP(=O)([O-])OP(=O)([O-])[O-])[C@@H](O)[C@H]1O
- jasmonate (MNXM733252; chebi:58431), C12H17O3, charge -1, SMILES CC/C=C\C[C@H]1C(=O)CC[C@@H]1CC(=O)[O-]
- diphosphate (MNXM11; chebi:33019), HO7P2, charge -3, SMILES [H]OP(=O)([O-])OP(=O)([O-])[O-]
- (-)-jasmonoyl-L-leucine (MNXM13449; metacycM:CPD-11234), C18H28NO4, charge -1, SMILES CC/C=C\C[C@H]1C(=O)CC[C@@H]1CC(=O)NC(CC(C)C)C(=O)[O-]
- H(+) (MNXM1; mnx:PROTON), H, charge 1, SMILES [H+]
- AMP (MNXM728294; chebi:456215), C10H12N5O7P, charge -2, SMILES NC1=NC=NC2=C1N=CN2[C@@H]1O[C@H](COP(=O)([O-])[O-])[C@@H](O)[C@H]1O

The same reaction in each source database:
- MetaCyc: (-)-jasmonate + L-leucine + ATP => (-)-jasmonoyl-L-leucine + AMP + diphosphate + H+
- ModelSEED: ATP + L-Leucine + Jasmonate = PPi + AMP + 2 H+ + (-) jasmonic acid L-leucine

Names: RXN-10437.c
EC numbers: 6.3; 6.3.-.-
Source identifiers: MetaCyc RXN-10437, ModelSEED rxn20912
MetaNetX MNXR116372
